homeodomain-only protein
KEGG ortholog K24897
Symbol: HOPX

Functional classification:
  KEGG Orthology (KO) > Brite Hierarchies > Protein families: genetic information processing > Transcription factors
  Transcription factors > Eukaryotic type > Helix-turn-helix > Homeo domain Paired-related

Genes in model organisms:
  Homo sapiens (human): HOPX
  Mus musculus (house mouse): Hopx
  Rattus norvegicus (rat): Hopx
  Danio rerio (zebrafish): hopx

References:
  Adu J et al. Expression of mOb1, a novel atypical 73 amino acid K50-homeodomain protein, during mouse development. Mech Dev 119 Suppl 1:S43-7 (2002) PMID:14516659
